MNXR148745: variant-surface-glycoprotein-1,2-didecanoyl-sn-phosphatidyl-inositol inositolphosphohydrolase

Reaction: 1,2-ditetradecanoyl-sn-glycerol (MNXM6584) + Soluble variant-surface-glycoprotein (MNXM740192) = Variant-surface-glycoprotein 1,2-dimyristyl-sn-phosphatidylinositol (MNXM728064)
Mass and charge balanced.
Compounds:
- 1,2-ditetradecanoyl-sn-glycerol (MNXM6584; chebi:80651), C31H60O5, charge 0, SMILES CCCCCCCCCCCCCC(=O)OC[C@H](CO)OC(=O)CCCCCCCCCCCCC
- Soluble variant-surface-glycoprotein (MNXM740192; keggC:C04342), C60H101N4O49P*2, charge 0, SMILES [*][C@H](N)C(=O)N[C@@H]([*])C(=O)NCCOC[C@H]1O[C@H](O[C@@H]2[C@@H](OC[C@H]3O[C@H](O[C@H]4[C@H](O)[C@@H](N)[C@@H](O[C@@H]5[C@@H](O)[C@H](O)[C@@H](O)[C@H]6OP(=O)(O)O[C@H]65)O[C@@H]4CO)[C@@H](O)[C@@H](O[C@H]4O[C@H](CO[C@H]5O[C@H](CO)[C@H](O)[C@H](O)[C@H]5O[C@H]5O[C@H](CO)[C@H](O)[C@H](O)[C@H]5O)[C@H](O)[C@H](O)[C@H]4O[C@H]4O[C@H](CO)[C@H](O)[C@H](O)[C@H]4O)[C@@H]3O)O[C@H](CO)[C@@H](O)[C@@H]2O)[C@@H](O)[C@@H](O)[C@@H]1O
- Variant-surface-glycoprotein 1,2-dimyristyl-sn-phosphatidylinositol (MNXM728064; keggC:C04848), C91H161N4O54P*2, charge 0, SMILES [*][C@H](N)C(=O)N[C@@H]([*])C(=O)NCCOC[C@H]1O[C@H](O[C@@H]2[C@@H](OC[C@H]3O[C@H](O[C@H]4[C@H](O)[C@@H](N)[C@@H](O[C@@H]5[C@@H](O)[C@H](O)[C@@H](O)[C@@H](O)[C@H]5OP(=O)(O)OC[C@@H](COC(=O)CCCCCCCCCCCCC)OC(=O)CCCCCCCCCCCCC)O[C@@H]4CO)[C@@H](O)[C@@H](O[C@H]4O[C@H](CO[C@H]5O[C@H](CO)[C@H](O)[C@H](O)[C@H]5O[C@H]5O[C@H](CO)[C@H](O)[C@H](O)[C@H]5O)[C@H](O)[C@H](O)[C@H]4O[C@H]4O[C@H](CO)[C@H](O)[C@H](O)[C@H]4O)[C@@H]3O)O[C@H](CO)[C@@H](O)[C@@H]2O)[C@@H](O)[C@@H](O)[C@@H]1O
EC numbers: 4.6.1.14 (glycosylphosphatidylinositol diacylglycerol-lyase)

The same reaction in each source database:
- KEGG R04459 (variant-surface-glycoprotein-1,2-didecanoyl-sn-phosphatidyl-inositol inositolphosphohydrolase): Variant-surface-glycoprotein 1,2-dimyristyl-sn-phosphatidylinositol <=> Soluble variant-surface-glycoprotein + 1,2-Dimyristyl-sn-glycerol
